Automatic matches of the figure's words to Homo sapiens gene names (unchecked): PTCH1, SMO, SUFU, MYCN
Automatic matches of the figure's words to Mus musculus gene names (unchecked): Ptch1, Smo, Sufu, Gli1, Mycn

Caption: Left: In the absence of HH ligands, PTCH1 inhibits SMO, the major upstream activator of the pathway, and prevents its entry into the primary cilium. GLI proteins are bound to SUFU and retained in the cytoplasm or degraded by the proteasome. GLI proteins can also be processed into repressor forms (GLI-R) that silence target gene expression. Middle: In most BCCs, including Gorlin BCCs, loss of PTCH1 enables SMO to enter the cilium and constitutively transduce downstream signals. These signals cause activator forms of GLI (GLI-A) to predominate and enter the nucleus to induce target gene expression (eg, GLI1, PTCH1, MYCN). Right: In BCCs harboring activating mutations in SMO (eg, SMOM2), mutant SMO is insensitive to PTCH1-mediated inhibition and constitutively transduces downstream signals through GLI-A. BCC, basal cell carcinoma; HH, Hedgehog. Illustration assistance provided by Jan Ruvido Stebbins, Ruvido Medical Illustration, Dexter, MI
Paper: Does Basal Cell Carcinoma Arise from a Precursor Lesion?. Sunny Y. Wong, et al. J Invest Dermatol. 2026 Apr;146(4). PMC12781865, F1
Pathway figure: Simplified schematic of the HH signaling pathway
